Protein complexes predicted from mass spectrometry experiments, hu.MAP 3.0, confidence level 2 of 6 (1 is the highest)
Organism: Homo sapiens

Complex 05868.1: VIPR1, APH1A
Complex 05869.1: PAGE1, DGUOK, DDX49
Complex 05870.1: TRIM28, ZNF124, ZNF674, KRABD4, KRABD5, ZNF34
Complex 05871.1: CACNG1, MFSD1
Complex 05872.1: TP53I11, NIPAL1, CCDC126, TMEM248
Complex 05873.1: OR6C70, APOL1, KLK10, DYSF, APOC1, PADI2
Complex 05874.1: IREB2, ETF1, NCBP1, MKRN3, PABPC1L, GSPT2, MKRN2, PAIP1, MKRN1
Complex 05875.1: DHX8, NUDCD1
Complex 05876.1: ITGA1, PTPRJ, HEG1
Complex 05877.1: MLLT3, MAGEA8, MLLT10, MLLT6, DOT1L
Complex 05878.1: ZNF275, CNBP
Complex 05879.1: TNFRSF1A, TRADD
Complex 05880.1: UBAP2L, YTHDF3, ZNF598
Complex 05881.1: TAFA3, NHLRC2, FLAD1
Complex 05882.1: INKA1, CALHM2
Complex 05883.1: SCO2, ZFYVE19, VPS4A
Complex 05884.1: PSG4, ADGRV1, CELSR3, PSG8
Complex 05885.1: MLYCD, CCL15, FYCO1
Complex 05886.1: ARL2BP, CFAP20
Complex 05887.1: PRKRA, BOP1
Complex 05888.1: EIF6, ZNF800, ZNF48
Complex 05889.1: TRIM28, ZNF124, ZNF674, KRABD4, KRABD5, ZNF624
Complex 05890.1: TP53, CUL7, CCDC183, ZNF841, CUL9, UBE2F
Complex 05891.1: PCDHB6, PCDHB12
Complex 05892.1: CAPN15, NBEAL1, NKD1, PRICKLE1, ANKIB1, KCNE3
Complex 05893.1: ZNF624, RPL36
Complex 05894.1: SOCS7, SOCS3, SOCS6, SOCS5, ARIH2, RAB40AL, RAB40B, ELOC, ELOB, NEDD8, SOCS4, RAB40A, CUL5, ASB9, PCMTD1, RAB40C, SPSB2, ISCA1, AMBRA1, TULP4, CISH, PCMTD2, WSB2, RNF7, ASB3, WSB1
Complex 05895.1: NTRK3, GIPC2, SH3BP4
Complex 05896.1: HECTD2, RNF166, PARP11
Complex 05897.1: SLIT1, HTR1B, SLC1A4, GALNT3, ELOVL1, TMCC3
Complex 05898.1: HNRNPA2B1, HNRNPA3, HNRNPA0, HNRNPD, HNRNPAB
Complex 05899.1: IREB2, ETF1, MKRN3, PABPC1L, GSPT2, MKRN2, PAIP1
Complex 05900.1: S100A9, ACP3, GM2A, TYMP, CRABP2, SERPINB3, LCN2
Complex 05901.1: GNG7, PPY, GNAI2, GNG10, GNG5, GNA13, RIC8A
Complex 05902.1: CDO1, TXNRD1
Complex 05903.1: OTUD4, MYCBP
Complex 05904.1: CST3, CTSB
Complex 05905.1: MAOA, WDFY2, MIEF1
Complex 05906.1: COA6, C16orf54, LHFPL4, TCEAL4, RBP7, FAM204A
Complex 05907.1: DNAJC21, MRPS18B
